Glycolipid biosynthesis in Rattus norvegicus (Rat)

Class: Glycolipid biosynthesis

Member: Lactosylceramide 4-alpha-galactosyltransferase, gene A4galt, UniProt Q9JI93, EC 2.4.1.228
  a beta-D-Gal-(1->4)-beta-D-Glc-(1<->1)-Cer(d18:1(4E)) + UDP-alpha-D-galactose => a globoside Gb3Cer (d18:1(4E)) + UDP + H(+) [RHEA:11924] PMID:10854428
  a beta-D-Gal-(1<->1')-ceramide + UDP-alpha-D-galactose => alpha-D-Gal-(1->4)-beta-D-Gal-(1<->1')-Cer + UDP + H(+) [RHEA:60044]
  a globoside Gb4Cer (d18:1(4E)) + UDP-alpha-D-galactose => a globoside NOR1 (d18:1(4E)) + UDP + H(+) [RHEA:48284]
  a beta-D-galactosyl-(1<->1')-N-acylsphing-4-enine + UDP-alpha-D-galactose => alpha-D-Gal-(1->4)-beta-D-Gal-(1<->1')-Cer(d18:1(4E)) + UDP + H(+) [RHEA:60060]
  a neolactoside nLc4Cer + UDP-alpha-D-galactose => a neolactoside IV(4)-alpha-Gal-nLc4Cer + UDP + H(+) [RHEA:84923]
  a neolactoside nLc4Cer(d18:1(4E)) + UDP-alpha-D-galactose => a neolactoside IV(4)-alpha-Gal-nLc4Cer(d18:1(4E)) + UDP + H(+) [RHEA:86959]
  Location: Golgi apparatus membrane; Single-pass type II membrane protein
  Evidence for the pathway: curator inference (PMID:10854428)
Member: Beta-1,4-galactosyltransferase 1, gene B4galt1, UniProt P80225, EC 2.4.1.-, 2.4.1.38, 2.4.1.22, 2.4.1.90, 2.4.1.275
  D-glucose + UDP-alpha-D-galactose => lactose + UDP + H(+) [RHEA:12404]
  an N-acetyl-beta-D-glucosaminyl derivative + UDP-alpha-D-galactose => a beta-D-galactosyl-(1->4)-N-acetyl-beta-D-glucosaminyl derivative + UDP + H(+) [RHEA:22932]
  N-acetyl-D-glucosamine + UDP-alpha-D-galactose => beta-D-galactosyl-(1->4)-N-acetyl-D-glucosamine + UDP + H(+) [RHEA:17745]
  a beta-D-GlcNAc-(1->3)-beta-D-Gal-(1->4)-beta-D-Glc-(1<->1)-Cer(d18:1(4E)) + UDP-alpha-D-galactose => a neolactoside nLc4Cer(d18:1(4E)) + UDP + H(+) [RHEA:31499]
  a beta-D-glucosylceramide + UDP-alpha-D-galactose => a beta-D-galactosyl-(1->4)-beta-D-glucosyl-(1<->1)-ceramide + UDP + H(+) [RHEA:62552]
  a neolactoside IV(3)-beta-GlcNAc-nLc4Cer + UDP-alpha-D-galactose => a neolactoside nLc6Cer + UDP + H(+) [RHEA:62548]
  an N(4)-{beta-D-GlcNAc-(1->2)-alpha-D-Man-(1->3)-[beta-D-GlcNAc-(1->4)]-[beta-D-Gal-(1->4)-beta-D-GlcNAc-(1->2)-alpha-D-Man-(1->6)]-beta-D-Man-(1->4)-beta-D-GlcNAc-(1->4)-[alpha-L-Fuc-(1->6)]-beta-D-GlcNAc}-L-asparaginyl-[protein] + UDP-alpha-D-galactose => an N(4)-{beta-D-Gal-(1->4)-beta-D-GlcNAc-(1->2)-alpha-D-Man-(1->3)-[beta-D-GlcNAc-(1->4)]-[beta-D-Gal-(1->4)-beta-D-GlcNAc-(1->2)-alpha-D-Man-(1->6)]-beta-D-Man-(1->4)-beta-D-GlcNAc-(1->4)-[alpha-L-Fuc-(1->6)]-beta-D-GlcNAc}-L-asparaginyl-[protein] + UDP + H(+) [RHEA:83935]
  an N(4)-{beta-D-GlcNAc-(1->2)-alpha-D-Man-(1->3)-[beta-D-Gal-(1->4)-beta-D-GlcNAc-(1->2)-alpha-D-Man-(1->6)]-beta-D-Man-(1->4)-beta-D-GlcNAc-(1->4)-[alpha-L-Fuc-(1->6)]-beta-D-GlcNAc}-L-asparaginyl-[protein] + UDP-alpha-D-galactose => an N(4)-{beta-D-Gal-(1->4)-beta-D-GlcNAc-(1->2)-alpha-D-Man-(1->3)-[beta-D-Gal-(1->4)-beta-D-GlcNAc-(1->2)-alpha-D-Man-(1->6)]-beta-D-Man-(1->4)-beta-D-GlcNAc-(1->4)-[alpha-L-Fuc-(1->6)]-beta-D-GlcNAc}-L-asparaginyl-[protein] + UDP + H(+) [RHEA:83939]
  an N(4)-{beta-D-GlcNAc-(1->2)-alpha-D-Man-(1->3)-[beta-D-GlcNAc-(1->4)]-[beta-D-GlcNAc-(1->2)-alpha-D-Man-(1->6)]-beta-D-Man-(1->4)-beta-D-GlcNAc-(1->4)-[alpha-L-Fuc-(1->6)]-beta-D-GlcNAc}-L-asparaginyl-[protein] + UDP-alpha-D-galactose => an N(4)-{beta-D-Gal-(1->4)-beta-D-GlcNAc-(1->2)-alpha-D-Man-(1->3)-[beta-D-GlcNAc-(1->4)]-[beta-D-GlcNAc-(1->2)-alpha-D-Man-(1->6)]-beta-D-Man-(1->4)-beta-D-GlcNAc-(1->4)-[alpha-L-Fuc-(1->6)]-beta-D-GlcNAc}-L-asparaginyl-[protein] + UDP + H(+) [RHEA:83955]
  an N(4)-{beta-D-GlcNAc-(1->2)-alpha-D-Man-(1->3)-[beta-D-GlcNAc-(1->2)-alpha-D-Man-(1->6)]-beta-D-Man-(1->4)-beta-D-GlcNAc-(1->4)-[alpha-L-Fuc-(1->6)]-beta-D-GlcNAc}-L-asparaginyl-[protein] + UDP-alpha-D-galactose => an N(4)-{beta-D-Gal-(1->4)-beta-D-GlcNAc-(1->2)-alpha-D-Man-(1->3)-[beta-D-GlcNAc-(1->2)-alpha-D-Man-(1->6)]-beta-D-Man-(1->4)-beta-D-GlcNAc-(1->4)-[alpha-L-Fuc-(1->6)]-beta-D-GlcNAc}-L-asparaginyl-[protein] + UDP + H(+) [RHEA:83959]
  an N(4)-{beta-D-GlcNAc-(1->2)-alpha-D-Man-(1->3)-[beta-D-GlcNAc-(1->2)-alpha-D-Man-(1->6)]-beta-D-Man-(1->4)-beta-D-GlcNAc-(1->4)-[alpha-L-Fuc-(1->6)]-beta-D-GlcNAc}-L-asparaginyl-[protein] + UDP-alpha-D-galactose => an N(4)-{beta-D-GlcNAc-(1->2)-alpha-D-Man-(1->3)-[beta-D-Gal-(1->4)-beta-D-GlcNAc-(1->2)-alpha-D-Man-(1->6)]-beta-D-Man-(1->4)-beta-D-GlcNAc-(1->4)-[alpha-L-Fuc-(1->6)]-beta-D-GlcNAc}-L-asparaginyl-[protein] + UDP + H(+) [RHEA:83963]
  N(4)-{beta-D-GlcNAc-(1->2)-alpha-D-Man-(1->3)-[beta-D-GlcNAc-(1->2)-alpha-D-Man-(1->6)]-beta-D-Man-(1->4)-beta-D-GlcNAc-(1->4)-beta-D-GlcNAc}-L-asparaginyl-[protein] + UDP-alpha-D-galactose => an N(4)-{beta-D-Gal-(1->4)-beta-D-GlcNAc-(1->2)-alpha-D-Man-(1->3)-[beta-D-GlcNAc-(1->2)-alpha-D-Man-(1->6)]-beta-D-Man-(1->4)-beta-D-GlcNAc-(1->4)-beta-D-GlcNAc}-L-asparaginyl-[protein] + UDP + H(+) [RHEA:83975]
  an N(4)-{beta-D-GlcNAc-(1->2)-alpha-D-Man-(1->3)-[alpha-Neu5Ac-(2->6)-beta-D-Gal-(1->4)-beta-D-GlcNAc-(1->2)-alpha-D-Man-(1->6)]-beta-D-Man-(1->4)-beta-D-GlcNAc-(1->4)-[alpha-L-Fuc-(1->6)]-beta-D-GlcNAc}-L-asparaginyl-[protein] + UDP-alpha-D-galactose => an N(4)-{beta-D-Gal-(1->4)-beta-D-GlcNAc-(1->2)-alpha-D-Man-(1->3)-[alpha-Neu5Ac-(2->6)-beta-D-Gal-(1->4)-beta-D-GlcNAc-(1->2)-alpha-D-Man-(1->6)]-beta-D-Man-(1->4)-beta-D-GlcNAc-(1->4)-[alpha-L-Fuc-(1->6)]-beta-D-GlcNAc}-L-asparaginyl-[protein] + UDP + H(+) [RHEA:85259]
  an N(4)-{beta-D-GlcNAc-(1->2)-alpha-D-Man-(1->3)-[alpha-Neu5Ac-(2->3)-beta-D-Gal-(1->4)-beta-D-GlcNAc-(1->2)-alpha-D-Man-(1->6)]-beta-D-Man-(1->4)-beta-D-GlcNAc-(1->4)-[alpha-L-Fuc-(1->6)]-beta-D-GlcNAc}-L-asparaginyl-[protein] + UDP-alpha-D-galactose => an N(4)-{beta-D-Gal-(1->4)-beta-D-GlcNAc-(1->2)-alpha-D-Man-(1->3)-[alpha-Neu5Ac-(2->3)-beta-D-Gal-(1->4)-beta-D-GlcNAc-(1->2)-alpha-D-Man-(1->6)]-beta-D-Man-(1->4)-beta-D-GlcNAc-(1->4)-[alpha-L-Fuc-(1->6)]-beta-D-GlcNAc}-L-asparaginyl-[protein] + UDP + H(+) [RHEA:85291]
  an N(4)-{alpha-Neu5Ac-(2->3)-beta-D-Gal-(1->4)-beta-D-GlcNAc-(1->2)-alpha-D-Man-(1->3)-[beta-D-GlcNAc-(1->2)-alpha-D-Man-(1->6)]-beta-D-Man-(1->4)-beta-D-GlcNAc-(1->4)-[alpha-L-Fuc-(1->6)]-beta-D-GlcNAc}-L-asparaginyl-[protein] + UDP-alpha-D-galactose => an N(4)-{alpha-Neu5Ac-(2->3)-beta-D-Gal-(1->4)-beta-D-GlcNAc-(1->2)-alpha-D-Man-(1->3)-[beta-D-Gal-(1->4)-beta-D-GlcNAc-(1->2)-alpha-D-Man-(1->6)]-beta-D-Man-(1->4)-beta-D-GlcNAc-(1->4)-[alpha-L-Fuc-(1->6)]-beta-D-GlcNAc}-L-asparaginyl-[protein] + UDP + H(+) [RHEA:85271]
  an N(4)-{beta-D-GlcNAc-(1->2)-alpha-D-Man-(1->3)-[beta-D-GlcNAc-(1->4)]-[alpha-Neu5Ac-(2->6)-beta-D-Gal-(1->4)-beta-D-GlcNAc-(1->2)-alpha-D-Man-(1->6)]-beta-D-Man-(1->4)-beta-D-GlcNAc-(1->4)-[alpha-L-Fuc-(1->6)]-beta-D-GlcNAc}-L-asparaginyl-[protein] + UDP-alpha-D-galactose => an N(4)-{beta-D-Gal-(1->4)-beta-D-GlcNAc-(1->2)-alpha-D-Man-(1->3)-[beta-D-GlcNAc-(1->4)]-[alpha-Neu5Ac-(2->6)-beta-D-Gal-(1->4)-beta-D-GlcNAc-(1->2)-alpha-D-Man-(1->6)]-beta-D-Man-(1->4)-beta-D-GlcNAc-(1->4)-[alpha-L-Fuc-(1->6)]-beta-D-GlcNAc}-L-asparaginyl-[protein] + UDP + H(+) [RHEA:85399]
  an N(4)-{beta-D-GlcNAc-(1->2)-alpha-D-Man-(1->3)-[beta-D-GlcNAc-(1->4)]-[alpha-Neu5Ac-(2->3)-beta-D-Gal-(1->4)-beta-D-GlcNAc-(1->2)-alpha-D-Man-(1->6)]-beta-D-Man-(1->4)-beta-D-GlcNAc-(1->4)-[alpha-L-Fuc-(1->6)]-beta-D-GlcNAc}-L-asparaginyl-[protein] + UDP-alpha-D-galactose => an N(4)-{beta-D-Gal-(1->4)-beta-D-GlcNAc-(1->2)-alpha-D-Man-(1->3)-[beta-D-GlcNAc-(1->4)]-[alpha-Neu5Ac-(2->3)-beta-D-Gal-(1->4)-beta-D-GlcNAc-(1->2)-alpha-D-Man-(1->6)]-beta-D-Man-(1->4)-beta-D-GlcNAc-(1->4)-[alpha-L-Fuc-(1->6)]-beta-D-GlcNAc}-L-asparaginyl-[protein] + UDP + H(+) [RHEA:85387]
  an N(4)-{alpha-Neu5Ac-(2->3)-beta-D-Gal-(1->4)-beta-D-GlcNAc-(1->2)-alpha-D-Man-(1->3)-[beta-D-GlcNAc-(1->4)]-[beta-D-GlcNAc-(1->2)-alpha-D-Man-(1->6)]-beta-D-Man-(1->4)-beta-D-GlcNAc-(1->4)-[alpha-L-Fuc-(1->6)]-beta-D-GlcNAc}-L-asparaginyl-[protein] + UDP-alpha-D-galactose => an N(4)-{alpha-Neu5Ac-(2->3)-beta-D-Gal-(1->4)-beta-D-GlcNAc-(1->2)-alpha-D-Man-(1->3)-[beta-D-GlcNAc-(1->4)]-[beta-D-Gal-(1->4)-beta-D-GlcNAc-(1->2)-alpha-D-Man-(1->6)]-beta-D-Man-(1->4)-beta-D-GlcNAc-(1->4)-[alpha-L-Fuc-(1->6)]-beta-D-GlcNAc}-L-asparaginyl-[protein] + UDP + H(+) [RHEA:85391]
  N(4)-{beta-D-GlcNAc-(1->2)-alpha-D-Man-(1->3)-[alpha-D-Man-(1->3)-[alpha-D-Man-(1->6)]-alpha-D-Man-(1->6)]-beta-D-Man-(1->4)-beta-D-GlcNAc-(1->4)-beta-D-GlcNAc}-L-asparaginyl-[protein] + UDP-alpha-D-galactose => N(4)-{beta-D-Gal-(1->4)-beta-D-GlcNAc-(1->2)-alpha-D-Man-(1->3)-[alpha-D-Man-(1->3)-[alpha-D-Man-(1->6)]-alpha-D-Man-(1->6)]-beta-D-Man-(1->4)-beta-D-GlcNAc-(1->4)-beta-D-GlcNAc}-L-asparaginyl-[protein] + UDP + H(+) [RHEA:84127]
  an N(4)-{beta-D-GlcNAc-(1->2)-alpha-D-Man-(1->3)-[beta-D-GlcNAc-(1->4)]-[alpha-Neu5Ac-(2->3)-beta-D-Gal-(1->4)-beta-D-GlcNAc-(1->2)-alpha-D-Man-(1->6)]-beta-D-Man-(1->4)-beta-D-GlcNAc-(1->4)-beta-D-GlcNAc}-L-asparaginyl-[protein] + UDP-alpha-D-galactose => an N(4)-{beta-D-Gal-(1->4)-beta-D-GlcNAc-(1->2)-alpha-D-Man-(1->3)-[beta-D-GlcNAc-(1->4)]-[alpha-Neu5Ac-(2->3)-beta-D-Gal-(1->4)-beta-D-GlcNAc-(1->2)-alpha-D-Man-(1->6)]-beta-D-Man-(1->4)-beta-D-GlcNAc-(1->4)-beta-D-GlcNAc}-L-asparaginyl-[protein] + UDP + H(+) [RHEA:85227]
  an N(4)-{beta-D-GlcNAc-(1->2)-alpha-D-Man-(1->3)-[beta-D-GlcNAc-(1->4)]-[alpha-Neu5Ac-(2->6)-beta-D-Gal-(1->4)-beta-D-GlcNAc-(1->2)-alpha-D-Man-(1->6)]-beta-D-Man-(1->4)-beta-D-GlcNAc-(1->4)-beta-D-GlcNAc}-L-asparaginyl-[protein] + UDP-alpha-D-galactose => an N(4)-{beta-D-Gal-(1->4)-beta-D-GlcNAc-(1->2)-alpha-D-Man-(1->3)-[beta-D-GlcNAc-(1->4)]-[alpha-Neu5Ac-(2->6)-beta-D-Gal-(1->4)-beta-D-GlcNAc-(1->2)-alpha-D-Man-(1->6)]-beta-D-Man-(1->4)-beta-D-GlcNAc-(1->4)-beta-D-GlcNAc}-L-asparaginyl-[protein] + UDP + H(+) [RHEA:85155]
  an N(4)-{alpha-Neu5Ac-(2->6)-beta-D-Gal-(1->4)-beta-D-GlcNAc-(1->2)-alpha-D-Man-(1->3)-[beta-D-GlcNAc-(1->4)]-[beta-D-GlcNAc-(1->2)-alpha-D-Man-(1->6)]-beta-D-Man-(1->4)-beta-D-GlcNAc-(1->4)-beta-D-GlcNAc}-L-asparaginyl-[protein] + UDP-alpha-D-galactose => an N(4)-{alpha-Neu5Ac-(2->6)-beta-D-Gal-(1->4)-beta-D-GlcNAc-(1->2)-alpha-D-Man-(1->3)-[beta-D-GlcNAc-(1->4)]-[beta-D-Gal-(1->4)-beta-D-GlcNAc-(1->2)-alpha-D-Man-(1->6)]-beta-D-Man-(1->4)-beta-D-GlcNAc-(1->4)-beta-D-GlcNAc}-L-asparaginyl-[protein] + UDP + H(+) [RHEA:85151]
  an N(4)-{beta-D-Gal-(1->4)-beta-D-GlcNAc-(1->2)-alpha-D-Man-(1->3)-[beta-D-GlcNAc-(1->4)]-[beta-D-GlcNAc-(1->2)-alpha-D-Man-(1->6)]-beta-D-Man-(1->4)-beta-D-GlcNAc-(1->4)-beta-D-GlcNAc}-L-asparaginyl-[protein] + UDP-alpha-D-galactose => an N(4)-{beta-D-Gal-(1->4)-beta-D-GlcNAc-(1->2)-alpha-D-Man-(1->3)-[beta-D-GlcNAc-(1->4)]-[beta-D-Gal-(1->4)-beta-D-GlcNAc-(1->2)-alpha-D-Man-(1->6)]-beta-D-Man-(1->4)-beta-D-GlcNAc-(1->4)-beta-D-GlcNAc}-L-asparaginyl-[protein] + UDP + H(+) [RHEA:85471]
  an N(4)-{alpha-Neu5Ac-(2->3)-beta-D-Gal-(1->4)-beta-D-GlcNAc-(1->2)-alpha-D-Man-(1->3)-[beta-D-GlcNAc-(1->4)]-[beta-D-GlcNAc-(1->2)-alpha-D-Man-(1->6)]-beta-D-Man-(1->4)-beta-D-GlcNAc-(1->4)-beta-D-GlcNAc}-L-asparaginyl-[protein] + UDP-alpha-D-galactose => an N(4)-{alpha-Neu5Ac-(2->3)-beta-D-Gal-(1->4)-beta-D-GlcNAc-(1->2)-alpha-D-Man-(1->3)-[beta-D-GlcNAc-(1->4)]-[beta-D-Gal-(1->4)-beta-D-GlcNAc-(1->2)-alpha-D-Man-(1->6)]-beta-D-Man-(1->4)-beta-D-GlcNAc-(1->4)-beta-D-GlcNAc}-L-asparaginyl-[protein] + UDP + H(+) [RHEA:85223]
  an N(4)-{beta-D-GlcNAc-(1->2)-alpha-D-Man-(1->3)-[alpha-D-Man-(1->6)]-beta-D-Man-(1->4)-beta-D-GlcNAc-(1->4)-beta-D-GlcNAc}-L-asparaginyl-[protein] + UDP-alpha-D-galactose => an N(4)-{beta-D-Gal-(1->4)-beta-D-GlcNAc-(1->2)-alpha-D-Man-(1->3)-[alpha-D-Man-(1->6)]-beta-D-Man-(1->4)-beta-D-GlcNAc-(1->4)-beta-D-GlcNAc}-L-asparaginyl-[protein] + UDP + H(+) [RHEA:84131]
  N(4)-{beta-D-GlcNAc-(1->2)-alpha-D-Man-(1->3)-[beta-D-GlcNAc-(1->2)-alpha-D-Man-(1->6)]-beta-D-Man-(1->4)-beta-D-GlcNAc-(1->4)-beta-D-GlcNAc}-L-asparaginyl-[protein] + UDP-alpha-D-galactose => an N(4)-{beta-D-GlcNAc-(1->2)-alpha-D-Man-(1->3)-[beta-D-Gal-(1->4)-beta-D-GlcNAc-(1->2)-alpha-D-Man-(1->6)]-beta-D-Man-(1->4)-beta-D-GlcNAc-(1->4)-beta-D-GlcNAc}-L-asparaginyl-[protein] + UDP + H(+) [RHEA:83979]
  an N(4)-{beta-D-GlcNAc-(1->2)-alpha-D-Man-(1->3)-[beta-D-Gal-(1->4)-beta-D-GlcNAc-(1->2)-alpha-D-Man-(1->6)]-beta-D-Man-(1->4)-beta-D-GlcNAc-(1->4)-beta-D-GlcNAc}-L-asparaginyl-[protein] + UDP-alpha-D-galactose => an N(4)-{beta-D-Gal-(1->4)-beta-D-GlcNAc-(1->2)-alpha-D-Man-(1->3)-[beta-D-Gal-(1->4)-beta-D-GlcNAc-(1->2)-alpha-D-Man-(1->6)]-beta-D-Man-(1->4)-beta-D-GlcNAc-(1->4)-beta-D-GlcNAc}-L-asparaginyl-[protein] + UDP + H(+) [RHEA:83983]
  Cofactors: Mn(2+)
  Location: Golgi apparatus, Golgi stack membrane; Single-pass type II membrane protein. Secreted. Cell membrane; Single-pass type II membrane protein. Cell projection, filopodium
  Function: Galactosyltransferase acting in the Golgi stacks. Catalyzes the transfer of galactose (Gal) from UDP-alpha-D-galactose in beta(1->4) linkage to the non-reducing terminal N-acetylglucosamine (GlcNAc) moieties of glycolipids and complex-type N-linked glycans (By similarity). Adds one Gal residue to both GlcNAc beta(1->2)-linked to the alpha(1->3) and alpha(1->6) mannose antennae of complex-type N-glycans, enabling the formation of mono- and di-galactosylated glycoforms (By similarity). Galactosylates complex-type N-glycans attached on the fragment crystallizable (Fc) of immunoglobulin-gamma isotypes (IgGs), a prerequisite for antibody glycan sialylation and related anti-inflammatory effector functions (By similarity). Can also transfer a Gal residue to free GlcNAc to form N-acetyllactosamine (By similarity). With LALBA/alpha-lactalbumin forms the lactose synthase complex responsible for production of large amounts of lactose in the lactating mammary gland. Interaction with LALBA alters the sugar substrate specificity of the catalytic domain, enabling high affinity binding of glucose and its transformation to lactose (By similarity).
  Evidence for the pathway: by similarity
Member: Beta-1,4-galactosyltransferase 4, gene B4galt4, UniProt Q66HH1, EC 2.4.1.-, 2.4.1.275, 2.4.1.90
  N-acetyl-D-glucosamine + UDP-alpha-D-galactose => beta-D-galactosyl-(1->4)-N-acetyl-D-glucosamine + UDP + H(+) [RHEA:17745]
  a beta-D-GlcNAc-(1->3)-beta-D-Gal-(1->4)-beta-D-Glc-(1<->1)-Cer(d18:1(4E)) + UDP-alpha-D-galactose => a neolactoside nLc4Cer(d18:1(4E)) + UDP + H(+) [RHEA:31499]
  3-O-{beta-D-galactosyl-(1->3)-[6-O-sulfo-N-acetyl-beta-D-glucosaminyl-(1->6)]-N-acetyl-alpha-D-galactosaminyl}-L-seryl-[protein] + UDP-alpha-D-galactose => 3-O-{beta-D-galactosyl-(1->3)-[beta-D-galactosyl-(1->4)-6-O-sulfo-N-acetyl-beta-D-glucosaminyl-(1->6)]-N-acetyl-alpha-D-galactosaminyl}-L-seryl-[protein] + UDP + H(+) [RHEA:67948]
  3-O-{beta-D-galactosyl-(1->3)-[6-O-sulfo-N-acetyl-beta-D-glucosaminyl-(1->6)]-N-acetyl-alpha-D-galactosaminyl}-L-threonyl-[protein] + UDP-alpha-D-galactose => 3-O-{beta-D-galactosyl-(1->3)-[beta-D-galactosyl-(1->4)-6-O-sulfo-N-acetyl-beta-D-glucosaminyl-(1->6)]-N-acetyl-alpha-D-galactosaminyl}-L-threonyl-[protein] + UDP + H(+) [RHEA:67872]
  an N(4)-{6-O-sulfo-beta-D-GlcNAc-(1->2)-alpha-D-Man-(1->3)-[beta-D-GlcNAc-(1->2)-alpha-D-Man-(1->6)]-beta-D-Man-(1->4)-beta-D-GlcNAc-(1->4)-beta-D-GlcNAc}-L--asparaginyl-[protein] + 2 UDP-alpha-D-galactose => an N(4)-{beta-D-Gal-(1->4)-6-O-sulfo-beta-D-GlcNAc-(1->2)-alpha-D-Man-(1->3)-[beta-D-Gal-(1->4)-beta-D-GlcNAc-(1->2)-alpha-D-Man-(1->6)]-beta-D-Man-(1->4)-beta-D-GlcNAc-(1->4)-beta-D-GlcNAc}-L-asparaginyl-[protein] + 2 UDP + 2 H(+) [RHEA:84279]
  Cofactors: Mn(2+)
  Location: Golgi apparatus membrane; Single-pass type II membrane protein. Secreted
  Evidence for the pathway: by similarity
Member: 4-galactosyl-N-acetylglucosaminide 3-alpha-L-fucosyltransferase 9, gene Fut9, UniProt Q99JB3, EC 2.4.1.152
  a beta-D-galactosyl-(1->4)-N-acetyl-beta-D-glucosaminyl derivative + GDP-beta-L-fucose => a beta-D-galactosyl-(1->4)-[alpha-L-fucosyl-(1->3)]-N-acetyl-beta-D-glucosaminyl derivative + GDP + H(+) [RHEA:14257] PMID:11020213, PMID:11675393
  an alpha-Neu5Ac-(2->3)-beta-D-Gal-(1->4)-beta-D-GlcNAc-(1->3)-beta-D-Gal-(1->4)-beta-D-GlcNAc derivative + GDP-beta-L-fucose => an alpha-Neu5Ac-(2->3)-beta-D-Gal-(1->4)-beta-D-GlcNAc-(1->3)-beta-D-Gal-(1->4)-[alpha-L-Fuc-(1->3)]-beta-D-GlcNAc derivative + GDP + H(+) [RHEA:68044]
  alpha-N-glycoloylneuraminosyl-(2->3)-beta-D-galactosyl-(1->4)-N-acetyl-beta-D-glucosaminyl-(1->3)-beta-D-galactosyl-(1->4)-N-acetyl-beta-D-glucosaminyl-(1->3)-beta-D-galactosyl-(1->4)-beta-D-glucosyl-(1<->1')-ceramide + GDP-beta-L-fucose => alpha-N-glycoloylneuraminosyl-(2->3)-beta-D-galactosyl-(1->4)-N-acetyl-beta-D-glucosaminyl-(1->3)-beta-D-galactosyl-(1->4)-[alpha-L-fucosyl-(1->3)]-N-acetyl-beta-D-glucosaminyl-(1->3)-beta-D-galactosyl-(1->4)-beta-D-glucosyl-(1<->1')-ceramide + GDP + H(+) [RHEA:48388]
  alpha-D-galactosyl-(1->3)-beta-D-galactosyl-(1->4)-N-acetyl-beta-D-glucosaminyl-(1->3)-beta-D-galactosyl-(1->4)-beta-D-glucosyl-(1<->1')-ceramide + GDP-beta-L-fucose => a neolactoside IV(3)-alpha-Gal,III(3)-alpha-Fuc-nLc4Cer + GDP + H(+) [RHEA:48380]
  a neolactoside nLc4Cer + GDP-beta-L-fucose => a neolactoside III(3)-alpha-Fuc-nLc4Cer + GDP + H(+) [RHEA:48376] PMID:11020213, PMID:11675393
  an N-acetyl-alpha-neuraminyl-(2->3)-beta-D-galactosyl-(1->4)-N-acetyl-beta-D-glucosaminyl derivative + GDP-beta-L-fucose => an alpha-Neu5Ac-(2->3)-beta-D-Gal-(1->4)-[alpha-L-Fuc-(1->3)]-beta-D-GlcNAc derivative + GDP + H(+) [RHEA:56076]
  beta-D-Gal-(1->4)-beta-D-GlcNAc-(1->3)-beta-D-Gal-(1->4)-D-Glc + GDP-beta-L-fucose => beta-D-Gal-(1->4)-[alpha-L-Fuc-(1->3)]-beta-D-GlcNAc-(1->3)-beta-D-Gal-(1->4)-D-Glc + GDP + H(+) [RHEA:77187]
  an alpha-L-Fuc-(1->2)-beta-D-Gal-(1->4)-beta-D-GlcNAc derivative + GDP-beta-L-fucose => an alpha-L-Fuc-(1->2)-beta-D-Gal-(1->4)-[alpha-L-Fuc-(1->3)]-beta-D-GlcNAc derivative + GDP + H(+) [RHEA:77191]
  Regulation: Activated by Mn2+.
  Location: Golgi apparatus, trans-Golgi network membrane; Single-pass type II membrane protein. Golgi apparatus membrane
  Function: Catalyzes alpha(1->3) linkage of fucosyl moiety transferred from GDP-beta-L-fucose to N-acetyl glucosamine (GlcNAc) within type 2 lactosamine (LacNAc, beta-D-Gal-(1->4)-beta-D-GlcNAc-) glycan attached to glycolipids and N- or O-linked glycoproteins. Fucosylates distal type 2 LacNAc and its fucosylated (H-type 2 LacNAc) and sialylated (sialyl-type 2 LacNAc) derivatives to form Lewis x (Lex) (CD15) and Lewis y (Ley) antigenic epitopes involved in cell adhesion and differentiation (By similarity) (PubMed:11020213, PubMed:11675393). Generates Lex epitopes in the brain, presumably playing a role in the maintenance of neuronal stemness and neurite outgrowth in progenitor neural cells (By similarity). Fucosylates the internal type 2 LacNAc unit of the polylactosamine chain to form VIM-2 antigen that serves as recognition epitope for SELE (By similarity). Can also modify milk oligosaccharides in particular type 2 tetrasaccharide LNnT (By similarity).
  Evidence for the pathway: by similarity
Member: CMP-N-acetylneuraminate-beta-galactosamide-alpha-2,3-sialyltransferase 2, gene St3gal2, UniProt Q11205, EC 2.4.3.4, 2.4.3.2
  a beta-D-galactosyl-(1->3)-N-acetyl-alpha-D-galactosaminyl derivative + CMP-N-acetyl-beta-neuraminate => an N-acetyl-alpha-neuraminyl-(2->3)-beta-D-galactosyl-(1->3)-N-acetyl-alpha-D-galactosaminyl derivative + CMP + H(+) [RHEA:21616] PMID:8144500
  a ganglioside GM1 (d18:1(4E)) + CMP-N-acetyl-beta-neuraminate => a ganglioside GD1a (d18:1(4E)) + CMP + H(+) [RHEA:18021] PMID:8144500
  ganglioside GM1 (d18:1(4E)/18:0) + CMP-N-acetyl-beta-neuraminate => ganglioside GD1a (18:1(4E)/18:0) + CMP + H(+) [RHEA:48248] PMID:8144500
  a ganglioside GA1 + CMP-N-acetyl-beta-neuraminate => a ganglioside GM1b + CMP + H(+) [RHEA:48244] PMID:8144500
  a ganglioside GA1 (d18:1(4E)) + CMP-N-acetyl-beta-neuraminate => a ganglioside GM1b (d18:1(4E)) + CMP + H(+) [RHEA:47560] PMID:8144500
  a globoside GalGb4Cer + CMP-N-acetyl-beta-neuraminate => a globoside MSGG + CMP + H(+) [RHEA:65372]
  Location: Golgi apparatus, Golgi stack membrane; Single-pass type II membrane protein. Secreted
  Function: A beta-galactoside alpha2-3 sialyltransferase primarily involved in terminal sialylation of ganglio and globo series glycolipids (PubMed:8144500). Catalyzes the transfer of sialic acid (N-acetyl-neuraminic acid; Neu5Ac) from the nucleotide sugar donor CMP-Neu5Ac onto acceptor Galbeta-(1->3)-GalNAc-terminated glycoconjugates through an alpha2-3 linkage. Sialylates GM1/GM1a, GA1/asialo-GM1 gangliosides to form GD1a and GM1b, respectively (PubMed:8144500). Together with ST3GAL3, primarily responsible for biosynthesis of brain gangliosides that function as ligand for myelin-associated glycoprotein MAG on axons, regulating MAG expression and axonal myelin stability and regeneration (By similarity). Responsible for the sialylation of the pluripotent stem cell- and cancer stem cell-associated antigen SSEA3, forming SSEA4 (By similarity). Sialylates with low efficiency asialofetuin, presumably onto O-glycosidically linked Galbeta-(1->3)-GalNAc-O-Ser (PubMed:8144500).
  Evidence for the pathway: curator inference (PMID:8144500)
Member: CMP-N-acetylneuraminate-beta-galactosamide-alpha-2,3-sialyltransferase 4, gene St3gal4, UniProt P61131, EC 2.4.3.2, 2.4.3.4, 2.4.3.6
  a beta-D-galactosyl-(1->3)-N-acetyl-beta-D-galactosaminyl derivative + CMP-N-acetyl-beta-neuraminate => an N-acetyl-alpha-neuraminyl-(2->3)-beta-D-galactosyl-(1->3)-N-acetyl-beta-D-galactosaminyl derivative + CMP + H(+) [RHEA:52380]
  a beta-D-galactosyl-(1->3)-N-acetyl-alpha-D-galactosaminyl derivative + CMP-N-acetyl-beta-neuraminate => an N-acetyl-alpha-neuraminyl-(2->3)-beta-D-galactosyl-(1->3)-N-acetyl-alpha-D-galactosaminyl derivative + CMP + H(+) [RHEA:21616]
  a beta-D-galactosyl-(1->4)-N-acetyl-beta-D-glucosaminyl derivative + CMP-N-acetyl-beta-neuraminate => an N-acetyl-alpha-neuraminyl-(2->3)-beta-D-galactosyl-(1->4)-N-acetyl-beta-D-glucosaminyl derivative + CMP + H(+) [RHEA:52316]
  a ganglioside GM1 (d18:1(4E)) + CMP-N-acetyl-beta-neuraminate => a ganglioside GD1a (d18:1(4E)) + CMP + H(+) [RHEA:18021]
  a ganglioside GA1 (d18:1(4E)) + CMP-N-acetyl-beta-neuraminate => a ganglioside GM1b (d18:1(4E)) + CMP + H(+) [RHEA:47560]
  a ganglioside GT1c (d18:1(4E)) + CMP-N-acetyl-beta-neuraminate => a ganglioside GQ1c (d18:1(4E)) + CMP + H(+) [RHEA:47588] PMID:7798936
  a neolactoside nLc4Cer + CMP-N-acetyl-beta-neuraminate => a neolactoside IV(3)-alpha-NeuAc-nLc4Cer + CMP + H(+) [RHEA:65432]
  a neolactoside nLc4Cer(d18:1(4E)) + CMP-N-acetyl-beta-neuraminate => a neolactoside IV(3)-alpha-NeuAc-nLc4Cer(d18:1(4E)) + CMP + H(+) [RHEA:18913]
  Location: Golgi apparatus, Golgi stack membrane; Single-pass type II membrane protein
  Function: A beta-galactoside alpha2-3 sialyltransferase involved in terminal sialylation of glycoproteins and glycolipids. Catalyzes the transfer of sialic acid (N-acetyl-neuraminic acid; Neu5Ac) from the nucleotide sugar donor CMP-Neu5Ac onto acceptor Galbeta-(1->3)-GalNAc- and Galbeta-(1->4)-GlcNAc-terminated glycoconjugates through an alpha2-3 linkage (By similarity). Plays a major role in hemostasis. Responsible for sialylation of plasma VWF/von Willebrand factor, preventing its recognition by asialoglycoprotein receptors (ASGPR) and subsequent clearance. Regulates ASGPR-mediated clearance of platelets (By similarity). Participates in the biosynthesis of the sialyl Lewis X epitopes, both on O- and N-glycans, which are recognized by SELE/E-selectin, SELP/P-selectin and SELL/L-selectin. Essential for selectin-mediated rolling and adhesion of leukocytes during extravasation (By similarity). Contributes to adhesion and transendothelial migration of neutrophils likely through terminal sialylation of CXCR2 (By similarity). In glycosphingolipid biosynthesis, sialylates GM1 and GA1 gangliosides to form GD1a and GM1b, respectively (By similarity). Metabolizes brain c-series ganglioside GT1c forming GQ1c (Probable). Synthesizes ganglioside LM1 (IV3Neu5Ac-nLc4Cer), a major structural component of peripheral nerve myelin (By similarity).
  Evidence for the pathway: by similarity
Member: Alpha-N-acetylgalactosaminide alpha-2,6-sialyltransferase 3, gene St6galnac3, UniProt Q64686, EC 2.4.3.7
  an alpha-Neu5Ac-(2->3)-beta-D-Gal-(1->3)-D-GlcNAc derivative + CMP-N-acetyl-beta-neuraminate => an alpha-Neu5Ac-(2->3)-beta-D-Gal-(1->3)-[alpha-Neu5Ac-(2->6)]-D-GlcNAc derivative + CMP + H(+) [RHEA:53896] PMID:8631773
  a ganglioside GM1b + CMP-N-acetyl-beta-neuraminate => a ganglioside GD1alpha + CMP + H(+) [RHEA:48316] PMID:8631773
  a ganglioside GM1b (d18:1(4E)) + CMP-N-acetyl-beta-neuraminate => a ganglioside GD1alpha (d18:1(4E)) + CMP + H(+) [RHEA:41968]
  a globoside MSGG + CMP-N-acetyl-beta-neuraminate => a globoside DSGG + CMP + H(+) [RHEA:56088]
  3-O-[alpha-Neu5Ac-(2->3)-beta-D-Gal-(1->3)-alpha-D-GalNAc]-L-Ser-[protein] + CMP-N-acetyl-beta-neuraminate => a 3-O-{alpha-Neu5Ac-(2->3)-beta-D-Gal-(1->3)-[alpha-Neu5Ac-(2->6)]-alpha-D-GalNAc}-L-seryl-[protein] + CMP + H(+) [RHEA:65280]
  3-O-[alpha-Neu5Ac-(2->3)-beta-D-Gal-(1->3)-alpha-D-GalNAc]-L-Thr-[protein] + CMP-N-acetyl-beta-neuraminate => a 3-O-{alpha-Neu5Ac-(2->3)-beta-D-Gal-(1->3)-[alpha-Neu5Ac-(2->6)]-alpha-D-GalNAc}-L-threonyl-[protein] + CMP + H(+) [RHEA:65284]
  Location: Golgi apparatus membrane; Single-pass type II membrane protein
  Function: Transfers the sialyl group (N-acetyl-alpha-neuraminyl or NeuAc) from CMP-NeuAc to the GalNAc residue on the NeuAc-alpha-2,3-Gal-beta-1,3-GalNAc sequence of glycoproteins and glycolipids forming an alpha-2,6-linkage. Produces branched type disialyl structures by transfer of a sialyl group onto a GalNAc residue inside the backbone core chains. ST6GalNAcIII prefers glycolipids to glycoproteins, predominantly catalyzing the biosynthesis of ganglioside GD1alpha from GM1b (PubMed:8631773). GD1alpha is a critical molecule in the communication and interaction between neuronal cells and their supportive cells, particularly in brain tissues, and functions as an adhesion molecule in the process of metastasis (By similarity). Sialylation of glycoproteins or glycosphingolipids is very important in tumor development, neuronal development, nerve repair, immunological processes and regulation of hormone sensitivity (By similarity).
  Evidence for the pathway: curator inference (PMID:8631773)
